Regulated operon: spoIIIJ-jag
Organism: Bacillus subtilis 168
Source: DBTBS 4.1

Genes
Genes Synonyms Direction Genome position Function COG ID
spoIIIJ spo0J87 - 4213823..4214608 COG0706U
jag
- 4213200..4213826 COG1847R

Operon evidence: Northern blotting
Reference: Errington J, et al. (1992), BSORF
Comments: Northern blotting results in BSORF also indicate the presence of a rpmH-rnpA-spoIIIJ-jag transcript. Primer extension experiments by Errington et al. also generated weak transcripts that originated from a promoter upstream of rnpA.

Promoters

Binding factor Regulation Location Absolute position Binding seq.(cis-element) Experimental evidence
SigA Promoter -44:+8 4214647..4214698 GAAAAAGACACCATTTAAAACTGAAAGATGCTAAAATACATACAAGTATGCT Errington J, et al. (1992): PE RG

Terminator

Terminator sequence Absolute position Position from stop codon Free energy [kcal/mol] Downstream of
TAAAACCGAAGTCCGATAAAAATTGGATTTCGGTTTTTTTGTATCCGA
     >>>>>>>>>>>>    <<<<<<<<<<<<
4213165..4213192
8..35
-17.6
jag
